Ortholog: transglutaminase 1
KEGG ortholog K05619
Symbol: TGM1
EC: 2.3.2.13

Pathways:
- Cornified envelope formation (map04382)

Diseases:
- Autosomal recessive congenital ichthyosis (H00734)

Functional classification:
- KEGG Orthology (KO) > Not Included in Pathway or Brite > Unclassified: metabolism > Enzymes with EC numbers
- Enzymes > 2. Transferases > 2.3  Acyltransferases > 2.3.2  Aminoacyltransferases > 2.3.2.13  protein-glutamine gamma-glutamyltransferase

Genes in model organisms:
- Homo sapiens (human): TGM1
- Mus musculus (house mouse): Tgm1
- Drosophila melanogaster (fruit fly): Tg
- Rattus norvegicus (rat): Tgm1
- Danio rerio (zebrafish): tgm1l1

Cross-references:
- GO: 0003810
